A compound

[Properties]
- Formula: C15H22N2O16P2
- Exact mass: 548.0445
- Mol weight: 548.29

[Reactions]
- UDP-glucose <=> this compound + H2O (R00293, EC 4.2.1.76)
- UDP-L-rhamnose + NADP+ <=> this compound + NADPH + H+ (R03879, EC 1.1.1.-)
- this compound <=> UDP-4-keto-rhamnose (R08704, EC 1.1.1.-, 5.1.3.-)

[Pathways]
- O-Antigen nucleotide sugar biosynthesis (map00541)
- Metabolic pathways (map01100)
- Biosynthesis of nucleotide sugars (map01250)

[Modules]
- UDP-L-Rha biosynthesis, UDP-Glc => UDP-L-Rha (M01021)

This compound is UDP-4-dehydro-6-deoxy-D-glucose.
KEGG compound C04089
Also called: UDP-4-keto-6-deoxy-D-glucose; UDP-4-oxo-6-deoxy-D-glucose; UDP-4-dehydro-6-deoxy-alpha-D-glucose

[Cross-references]
- PubChem: 6781
- ChEBI: 85804
- J-GLOBAL: J1.002.106E
